Pathway: Metabolic pathways (part 37 of 40)
KEGG reference pathway map01100

Further reactions:
- L-Glutamyl-tRNA(Gln) <=> L-Glutamate. Reaction R03651: ATP + L-Glutamate + tRNA(Gln) <=> AMP + Diphosphate + L-Glutamyl-tRNA(Gln) [EC 6.1.1.24]. Catalysed by nondiscriminating glutamyl-tRNA synthetase (gltX, K09698).
- 1,4-beta-D-Xylan <=> UDP-D-xylose. Reaction R03928: UDP-D-xylose + 1,4-beta-D-Xylan <=> UDP + 1,4-beta-D-Xylan [EC 2.4.2.24]. Catalysed by 1,4-beta-D-xylan synthase (K00770).
- 2',3'-Cyclic CMP <=> 3'-CMP. Reaction R03929: 2',3'-Cyclic CMP + H2O <=> 3'-CMP [EC 3.1.4.16]. Catalysed by 2',3'-cyclic-nucleotide 2'-phosphodiesterase / 3'-nucleotidase (cpdB, K01119); 2',3'-cyclic-nucleotide 2'-phosphodiesterase / 3'-nucleotidase / 5'-nucleotidase (yfkN, K08693); 2',3'-cyclic-nucleotide 2'-phosphodiesterase (ymdB, K09769); 2',3'-cyclic-nucleotide 2'-phosphodiesterase / phosphoenolpyruvate phosphatase (K24670).
- 3'-CMP <=> Cytidine. Reaction R02370: 3'-CMP + H2O <=> Cytidine + Orthophosphate [EC 3.1.3.6]. Catalysed by 2',3'-cyclic-nucleotide 2'-phosphodiesterase / 3'-nucleotidase (cpdB, K01119); 5'/3'-nucleotidase (surE, K03787); 2',3'-cyclic-nucleotide 2'-phosphodiesterase / 3'-nucleotidase / 5'-nucleotidase (yfkN, K08693).
- beta-Alanyl-L-arginine <=> beta-Alanine. Reaction R03935: beta-Alanyl-L-arginine + H2O <=> beta-Alanine + Amino acid(Arg-) [EC 3.4.13.4]. Enzyme: Xaa-Arg dipeptidase.
- Pentachlorophenol <=> Chloranil. Reaction R03982: Pentachlorophenol + Oxygen + NADPH + H+ <=> Chloranil + Cl- + NADP+ + H2O [EC 1.14.13.50]. Catalysed by pentachlorophenol monooxygenase (pcpB, K03391).
- Chloranil <=> Tetrachlorohydroquinone. Reaction R11585: Tetrachlorohydroquinone + NAD+ <=> Chloranil + NADH + H+ [EC 1.1.1.404]. Catalysed by tetrachlorobenzoquinone reductase (pcpD, K21607).
- Tetrachlorohydroquinone <=> 2,3,6-Trichlorohydroquinone. Reaction R05402: Tetrachlorohydroquinone + 2 Glutathione <=> 2,3,6-Trichlorohydroquinone + Glutathione disulfide + Hydrochloric acid [EC 1.21.4.5]. Catalysed by tetrachlorohydroquinone reductive dehalogenase (pcpC, K15241).
- 2-Hydroxyglutarate <=> 2-Hydroxyglutaryl-CoA. Reaction R04000: Acetyl-CoA + 2-Hydroxyglutarate <=> Acetate + 2-Hydroxyglutaryl-CoA [EC 2.8.3.12]. Catalysed by glutaconate CoA-transferase, subunit A (gctA, K01039); glutaconate CoA-transferase, subunit B (gctB, K01040).
- N-Formiminoglycine <=> Imidazolone. Reaction R04026: N-Formiminoglycine <=> Imidazolone + H2O [EC 3.5.2.-].
- Reaction R04104: Chondroitin <=> Dermatan [EC 5.1.3.19]. Catalysed by chondroitin-glucuronate 5-epimerase (DSE, K01794).
- 3-Hydroxyisovaleryl-CoA <=> 3-Methylcrotonyl-CoA. Reaction R04137: 3-Hydroxyisovaleryl-CoA <=> 3-Methylcrotonyl-CoA + H2O [EC 4.2.1.17]. Catalysed by enoyl-CoA hydratase (paaF, echA, K01692); 3-hydroxyacyl-CoA dehydrogenase / enoyl-CoA hydratase / 3-hydroxybutyryl-CoA epimerase (fadJ, K01782); 3-hydroxyacyl-CoA dehydrogenase / enoyl-CoA hydratase / 3-hydroxybutyryl-CoA epimerase / enoyl-CoA isomerase (fadB, K01825); enoyl-CoA hydratase (ECHS1, K07511); enoyl-CoA hydratase / 3-hydroxyacyl-CoA dehydrogenase / 3,2-trans-enoyl-CoA isomerase (EHHADH, K07514); enoyl-CoA hydratase / long-chain 3-hydroxyacyl-CoA dehydrogenase (HADHA, K07515).
- 5-Acetamidopentanoate <=> 6-Acetamido-2-oxohexanoate. Reaction R04142: 5-Acetamidopentanoate + NADH + H+ + CO2 <=> 6-Acetamido-2-oxohexanoate + NAD+ + H2O [EC 1.2.4.-].
- 2-Aminoethylphosphonate <=> Phosphonoacetaldehyde. Reaction R04152: 2-Aminoethylphosphonate + Pyruvate <=> Phosphonoacetaldehyde + L-Alanine [EC 2.6.1.37]. Catalysed by 2-aminoethylphosphonate-pyruvate transaminase (phnW, K03430).
- 2-Acyl-1-alkyl-sn-glycero-3-phosphate <=> 1-Alkyl-2-acylglycerol. Reaction R04162: 2-Acyl-1-alkyl-sn-glycero-3-phosphate + H2O <=> 1-Alkyl-2-acylglycerol + Orthophosphate [EC 3.1.3.4]. Catalysed by phospholipid phosphatase (PLPP1_2_3, K01080).
- Globoside <=> alpha-D-Galactosyl-(1->4)-beta-D-galactosyl-(1->4)-beta-D-glucosyl-(1<->1)-ceramide. Reaction R04184: alpha-D-Galactosyl-(1->4)-beta-D-galactosyl-(1->4)-beta-D-glucosyl-(1<->1)-ceramide + N-Acetyl-D-galactosamine <=> Globoside + H2O [EC 3.2.1.52]. Catalysed by hexosaminidase (HEXA_B, K12373).
- alpha-D-Galactosyl-(1->4)-beta-D-galactosyl-(1->4)-beta-D-glucosyl-(1<->1)-ceramide <=> Lactosylceramide. Reaction R03618: alpha-D-Galactosyl-(1->4)-beta-D-galactosyl-(1->4)-beta-D-glucosyl-(1<->1)-ceramide + H2O <=> D-Galactose + Lactosylceramide [EC 3.2.1.22, 3.2.1.47]. Catalysed by alpha-galactosidase (GLA, K01189); alpha-galactosidase (melA, K07406); alpha-galactosidase (galA, rafA, K07407).
- (2S,3S)-3-Hydroxy-2-methylbutanoyl-CoA <=> 2-Methylacetoacetyl-CoA. Reaction R04203: (2S,3S)-3-Hydroxy-2-methylbutanoyl-CoA + NAD+ <=> 2-Methylacetoacetyl-CoA + NADH + H+ [EC 1.1.1.178, 1.1.1.35]. Catalysed by 3-hydroxyacyl-CoA dehydrogenase (HADH, K00022); 3-hydroxyacyl-CoA dehydrogenase / enoyl-CoA hydratase / 3-hydroxybutyryl-CoA epimerase (fadJ, K01782); 3-hydroxyacyl-CoA dehydrogenase / enoyl-CoA hydratase / 3-hydroxybutyryl-CoA epimerase / enoyl-CoA isomerase (fadB, K01825); enoyl-CoA hydratase / 3-hydroxyacyl-CoA dehydrogenase / 3,2-trans-enoyl-CoA isomerase (EHHADH, K07514); 3-hydroxyacyl-CoA dehydrogenase / 3-hydroxy-2-methylbutyryl-CoA dehydrogenase (HSD17B10, K08683).
- (2S,3S)-3-Hydroxy-2-methylbutanoyl-CoA <=> 2-Methylbut-2-enoyl-CoA. Reaction R04204: (2S,3S)-3-Hydroxy-2-methylbutanoyl-CoA <=> 2-Methylbut-2-enoyl-CoA + H2O [EC 4.2.1.17]. Catalysed by enoyl-CoA hydratase (paaF, echA, K01692); 3-hydroxyacyl-CoA dehydrogenase / enoyl-CoA hydratase / 3-hydroxybutyryl-CoA epimerase (fadJ, K01782); 3-hydroxyacyl-CoA dehydrogenase / enoyl-CoA hydratase / 3-hydroxybutyryl-CoA epimerase / enoyl-CoA isomerase (fadB, K01825); enoyl-CoA hydratase (ECHS1, K07511); enoyl-CoA hydratase / 3-hydroxyacyl-CoA dehydrogenase / 3,2-trans-enoyl-CoA isomerase (EHHADH, K07514); enoyl-CoA hydratase / long-chain 3-hydroxyacyl-CoA dehydrogenase (HADHA, K07515).
- 2-Methylbut-2-enoyl-CoA <=> (S)-2-Methylbutanoyl-CoA. Reaction R03172: (S)-2-Methylbutanoyl-CoA + Acceptor <=> 2-Methylbut-2-enoyl-CoA + Reduced acceptor [EC 1.3.8.1, 1.3.8.5, 1.3.8.7]. Catalysed by butyryl-CoA dehydrogenase (ACADS, bcd, K00248); acyl-CoA dehydrogenase (ACADM, acd, K00249); short-chain 2-methylacyl-CoA dehydrogenase (ACADSB, K09478); short-chain 2-methylacyl-CoA dehydrogenase (acdH, K11410).
- N-Formimino-L-aspartate <=> 4-Imidazolone-5-acetate. Reaction R04214: N-Formimino-L-aspartate <=> 4-Imidazolone-5-acetate + H2O [EC 3.5.2.-].
- 2-Aminoethylphosphonate <=> CMP-2-aminoethylphosphonate. Reaction R04247: CTP + 2-Aminoethylphosphonate <=> Diphosphate + CMP-2-aminoethylphosphonate [EC 2.7.7.107, 2.7.7.14]. Catalysed by ethanolamine-phosphate cytidylyltransferase (PCYT2, K00967); (2-aminoethyl)phosphonate cytidylyltransferase (pntC, K25574).
- CMP-2-aminoethylphosphonate <=> Diacylglyceryl-2-aminoethylphosphonate. Reaction R04920: CMP-2-aminoethylphosphonate + 1,2-Diacyl-sn-glycerol <=> CMP + Diacylglyceryl-2-aminoethylphosphonate [EC 2.7.8.1]. Catalysed by ethanolaminephosphotransferase (EPT1, K00993); choline/ethanolamine phosphotransferase (CEPT1, K13644).
- Reaction R04923: Diacylglyceryl-2-aminoethylphosphonate <=> Diacylglyceryl-N-trimethyl-2-aminoethylphosphonate.
- 2-Hydroxy-2-hydropyrone-4,6-dicarboxylate <=> 2-Pyrone-4,6-dicarboxylate. Reaction R04278: 2-Hydroxy-2-hydropyrone-4,6-dicarboxylate + NAD+ <=> 2-Pyrone-4,6-dicarboxylate + NADH + H+ [EC 1.1.1.312]. Catalysed by 2-hydroxy-4-carboxymuconate semialdehyde hemiacetal dehydrogenase (ligC, K10219).
- 2-Pyrone-4,6-dicarboxylate <=> (1E)-4-Oxobut-1-ene-1,2,4-tricarboxylate. Reaction R04277: 2-Pyrone-4,6-dicarboxylate + H2O <=> (1E)-4-Oxobut-1-ene-1,2,4-tricarboxylate [EC 3.1.1.57]. Catalysed by 2-pyrone-4,6-dicarboxylate lactonase (ligI, K10221).
- Reaction R07839: (1E)-4-Oxobut-1-ene-1,2,4-tricarboxylate <=> (1E,3E)-4-Hydroxybuta-1,3-diene-1,2,4-tricarboxylate [EC 5.3.2.8]. Catalysed by 4-oxalomesaconate tautomerase (galD, K16514).
- 2-Hydroxy-2-hydropyrone-4,6-dicarboxylate <=> 2-Pyrone-4,6-dicarboxylate. Reaction R04279: 2-Hydroxy-2-hydropyrone-4,6-dicarboxylate + NADP+ <=> 2-Pyrone-4,6-dicarboxylate + NADPH + H+ [EC 1.1.1.312]. Catalysed by 2-hydroxy-4-carboxymuconate semialdehyde hemiacetal dehydrogenase (ligC, K10219).
- 4-Hydroxyphenylethanol <=> 4-Hydroxyphenylacetaldehyde. Reaction R04304: 4-Hydroxyphenylethanol + NAD+ <=> 4-Hydroxyphenylacetaldehyde + NADH + H+ [EC 1.1.1.90]. Catalysed by aryl-alcohol dehydrogenase (K00055).
- N6,N6,N6-Trimethyl-L-lysine <=> Protein N6,N6,N6-trimethyl-L-lysine. Reaction R04313: N6,N6,N6-Trimethyl-L-lysine + 2 Protein <=> Protein N6,N6,N6-trimethyl-L-lysine + 2 H2O [EC 3.4.-.-].
- 2-Acyl-1-alkyl-sn-glycero-3-phosphate <=> 1-Alkyl-sn-glycero-3-phosphate. Reaction R04361: Acyl-CoA + 1-Alkyl-sn-glycero-3-phosphate <=> CoA + 2-Acyl-1-alkyl-sn-glycero-3-phosphate [EC 2.3.1.-].
- trans-3-Hydroxy-L-proline <=> 1-Pyrroline-2-carboxylate. Reaction R04374: trans-3-Hydroxy-L-proline <=> 1-Pyrroline-2-carboxylate + H2O [EC 4.2.1.77]. Catalysed by trans-L-3-hydroxyproline dehydratase (L3HYPDH, K18384); trans-L-3-hydroxyproline dehydratase (lhpL, K22548).
- 1-(1-Alkenyl)-sn-glycero-3-phosphoethanolamine <=> O-1-Alk-1-enyl-2-acyl-sn-glycero-3-phosphoethanolamine. Reaction R04413: Acyl-CoA + 1-(1-Alkenyl)-sn-glycero-3-phosphoethanolamine <=> CoA + O-1-Alk-1-enyl-2-acyl-sn-glycero-3-phosphoethanolamine [EC 2.3.1.121]. Catalysed by lysophospholipid acyltransferase (LPCAT4, AGPAT7, K13512).
- O-1-Alk-1-enyl-2-acyl-sn-glycero-3-phosphoethanolamine <=> 1-Alkyl-2-acylglycerophosphoethanolamine. Reaction R04571: 1-Alkyl-2-acylglycerophosphoethanolamine + 2 Ferrocytochrome b5 + Oxygen + 2 H+ <=> O-1-Alk-1-enyl-2-acyl-sn-glycero-3-phosphoethanolamine + 2 Ferricytochrome b5 + 2 H2O [EC 1.14.19.77]. Catalysed by plasmanylethanolamine desaturase (TMEM189, K20656).
- O-1-Alk-1-enyl-2-acyl-sn-glycero-3-phosphoethanolamine <=> 1-Alkenyl-2-acylglycerol. Reaction R07381: O-1-Alk-1-enyl-2-acyl-sn-glycero-3-phosphoethanolamine + H2O <=> 1-Alkenyl-2-acylglycerol + Ethanolamine phosphate [EC 3.1.4.3]. Catalysed by phospholipase C (plc, K01114); phospholipase C / alpha-toxin (plc, cpa, K16619).
- 1-Alkenyl-2-acylglycerol <=> Plasmenylcholine. Reaction R03110: CDP-choline + 1-Alkenyl-2-acylglycerol <=> CMP + Plasmenylcholine [EC 2.7.8.22]. Enzyme: 1-alkenyl-2-acylglycerol choline phosphotransferase.
- O-1-Alk-1-enyl-2-acyl-sn-glycero-3-phosphoethanolamine <=> 1-Alkenyl-2-acylglycerol. Reaction R07384: O-1-Alk-1-enyl-2-acyl-sn-glycero-3-phosphoethanolamine + CMP <=> 1-Alkenyl-2-acylglycerol + CDP-ethanolamine [EC 2.7.8.1]. Catalysed by ethanolaminephosphotransferase (EPT1, K00993); choline/ethanolamine phosphotransferase (CEPT1, K13644).
- O-1-Alk-1-enyl-2-acyl-sn-glycero-3-phosphoethanolamine <=> 2-Acyl-1-(1-alkenyl)-sn-glycero-3-phosphate. Reaction R07385: O-1-Alk-1-enyl-2-acyl-sn-glycero-3-phosphoethanolamine + H2O <=> 2-Acyl-1-(1-alkenyl)-sn-glycero-3-phosphate + Ethanolamine [EC 3.1.4.4]. Catalysed by phospholipase D1/2 (PLD1_2, K01115); phospholipase D3/4 (PLD3_4, K16860); phospholipase D (pld, K17717).
- 2-Acyl-1-(1-alkenyl)-sn-glycero-3-phosphate <=> 1-Alkenyl-2-acylglycerol. Reaction R07383: 2-Acyl-1-(1-alkenyl)-sn-glycero-3-phosphate + H2O <=> 1-Alkenyl-2-acylglycerol + Orthophosphate [EC 3.1.3.-].
- 4-Carboxy-4-hydroxy-2-oxoadipate <=> (1E)-4-Oxobut-1-ene-1,2,4-tricarboxylate. Reaction R04478: 4-Carboxy-4-hydroxy-2-oxoadipate <=> (1E)-4-Oxobut-1-ene-1,2,4-tricarboxylate + H2O [EC 4.2.1.83]. Catalysed by 4-oxalmesaconate hydratase (ligJ, K10220); 4-oxalomesaconate hydratase (galB, K16515).
- Reaction R04489: 2-Hydroxy-2-hydropyrone-4,6-dicarboxylate <=> 4-Carboxy-2-hydroxymuconate semialdehyde.
- Phosphatidylinositol-3,4,5-trisphosphate <=> 1-Phosphatidyl-D-myo-inositol 4,5-bisphosphate. Reaction R04513: Phosphatidylinositol-3,4,5-trisphosphate + H2O <=> 1-Phosphatidyl-D-myo-inositol 4,5-bisphosphate + Orthophosphate [EC 3.1.3.67]. Catalysed by phosphatidylinositol-3,4,5-trisphosphate 3-phosphatase and dual-specificity protein phosphatase PTEN (PTEN, K01110).
- Phosphatidylinositol-3,4,5-trisphosphate <=> 1-Phosphatidyl-D-myo-inositol 4,5-bisphosphate. Reaction R04545: ATP + 1-Phosphatidyl-D-myo-inositol 4,5-bisphosphate <=> ADP + Phosphatidylinositol-3,4,5-trisphosphate [EC 2.7.1.153]. Catalysed by phosphatidylinositol-4,5-bisphosphate 3-kinase catalytic subunit alpha/beta/delta (PIK3CA_B_D, K00922); phosphatidylinositol-4,5-bisphosphate 3-kinase catalytic subunit gamma (PIK3CG, K21289).
- D-Galactosyl-N-acetyl-D-galactosaminyl-(N-acetylneuraminyl)-D-galactosyl-D-glucosylceramide <=> N-Acetyl-D-galactosaminyl-(N-acetylneuraminyl)-D-galactosyl-D-glucosylceramide. Reaction R04633: D-Galactosyl-N-acetyl-D-galactosaminyl-(N-acetylneuraminyl)-D-galactosyl-D-glucosylceramide + H2O <=> N-Acetyl-D-galactosaminyl-(N-acetylneuraminyl)-D-galactosyl-D-glucosylceramide + D-Galactose [EC 3.2.1.23]. Catalysed by beta-galactosidase (GLB1, ELNR1, K12309).
- N-Acetyl-D-galactosaminyl-(N-acetylneuraminyl)-D-galactosyl-D-glucosylceramide <=> GM3. Reaction R04586: N-Acetyl-D-galactosaminyl-(N-acetylneuraminyl)-D-galactosyl-D-glucosylceramide + H2O <=> GM3 + N-Acetyl-D-galactosamine [EC 3.2.1.52]. Catalysed by hexosaminidase (HEXA_B, K12373).
- GM3 <=> Lactosylceramide. Reaction R03491: Lactosylceramide + N-Acetylneuraminate <=> GM3 + H2O [EC 3.2.1.18]. Catalysed by sialidase-1 (NEU1, K01186); sialidase-2/3/4 (NEU2_3_4, K12357).
- Dihydromacarpine <=> 12-Hydroxydihydrochelirubine. Reaction R04705: S-Adenosyl-L-methionine + 12-Hydroxydihydrochelirubine <=> S-Adenosyl-L-homocysteine + Dihydromacarpine + H+ [EC 2.1.1.120]. Enzyme: 12-hydroxydihydrochelirubine 12-O-methyltransferase.
- 5-Aminoimidazole <=> Imidazolone. Reaction R04731: 5-Aminoimidazole + H2O <=> Imidazolone + Ammonia [EC 3.5.4.8]. Enzyme: aminoimidazolase.
- 5-Aminoimidazole <=> 5-Amino-4-imidazole carboxylate. Reaction R04732: 5-Aminoimidazole + CO2 <=> 5-Amino-4-imidazole carboxylate [EC 4.1.1.-].
- Dihydromacarpine <=> Macarpine. Reaction R04768: Dihydromacarpine + Oxygen + H+ <=> Macarpine + Hydrogen peroxide [EC 1.5.3.12]. Enzyme: dihydrobenzophenanthridine oxidase.
- Cortolone <=> Tetrahydrocortisone. Reaction R04831: Cortolone + NAD+ <=> Tetrahydrocortisone + NADH + H+ [EC 1.1.1.53]. Catalysed by 3alpha(or 20beta)-hydroxysteroid dehydrogenase (fabG3, K00038).
- Tetrahydrocortisone <=> 17alpha,21-Dihydroxy-5beta-pregnane-3,11,20-trione. Reaction R04829: Tetrahydrocortisone + NAD+ <=> 17alpha,21-Dihydroxy-5beta-pregnane-3,11,20-trione + NADH + H+ [EC 1.1.1.50]. Catalysed by 3alpha-hydroxysteroid 3-dehydrogenase / chlordecone reductase (AKR1C4, K00037).
- 17alpha,21-Dihydroxy-5beta-pregnane-3,11,20-trione <=> Cortisone. Reaction R02893: 17alpha,21-Dihydroxy-5beta-pregnane-3,11,20-trione + NADP+ <=> Cortisone + NADPH + H+ [EC 1.3.1.3]. Catalysed by 3-oxo-5-beta-steroid 4-dehydrogenase (AKR1D1, K00251).
- Tetrahydrocortisone <=> 17alpha,21-Dihydroxy-5beta-pregnane-3,11,20-trione. Reaction R04830: Tetrahydrocortisone + NADP+ <=> 17alpha,21-Dihydroxy-5beta-pregnane-3,11,20-trione + NADPH + H+ [EC 1.1.1.50]. Catalysed by 3alpha-hydroxysteroid 3-dehydrogenase / chlordecone reductase (AKR1C4, K00037).
- Cortol <=> Urocortisol. Reaction R04834: Cortol + NAD+ <=> Urocortisol + NADH + H+ [EC 1.1.1.53]. Catalysed by 3alpha(or 20beta)-hydroxysteroid dehydrogenase (fabG3, K00038).
- Urocortisol <=> Dihydrocortisol. Reaction R04832: Urocortisol + NAD+ <=> Dihydrocortisol + NADH + H+ [EC 1.1.1.50]. Catalysed by 3alpha-hydroxysteroid 3-dehydrogenase / chlordecone reductase (AKR1C4, K00037).
- Dihydrocortisol <=> Cortisol. Reaction R02841: Dihydrocortisol + NADP+ <=> Cortisol + NADPH + H+ [EC 1.3.1.3]. Catalysed by 3-oxo-5-beta-steroid 4-dehydrogenase (AKR1D1, K00251).
- Urocortisol <=> Dihydrocortisol. Reaction R04833: Urocortisol + NADP+ <=> Dihydrocortisol + NADPH + H+ [EC 1.1.1.50]. Catalysed by 3alpha-hydroxysteroid 3-dehydrogenase / chlordecone reductase (AKR1C4, K00037).
- Pregnanediol <=> Pregnanolone. Reaction R04847: Pregnanediol + NAD+ <=> Pregnanolone + NADH + H+ [EC 1.1.1.53]. Catalysed by 3alpha(or 20beta)-hydroxysteroid dehydrogenase (fabG3, K00038).
- 21-Deoxycortisol <=> 11beta-Hydroxyprogesterone. Reaction R04852: 21-Deoxycortisol + [Oxidized NADPH---hemoprotein reductase] + H2O <=> 11beta-Hydroxyprogesterone + [Reduced NADPH---hemoprotein reductase] + Oxygen [EC 1.14.14.19]. Catalysed by steroid 17alpha-monooxygenase / 17alpha-hydroxyprogesterone deacetylase (CYP17A, K00512).
- Reaction R04899: 3-(2-Hydroxyphenyl)propanoate <=> Phenylpropanoate.
- Phenylpropanoate <=> trans-Cinnamate. Reaction R02252: Phenylpropanoate + NAD+ <=> trans-Cinnamate + NADH + H+ [EC 1.3.1.31]. Catalysed by 2-enoate reductase (enr, K10797).
- Reaction R06780: Phenylpropanoate <=> 3-(3-Hydroxyphenyl)propanoic acid.
- 3-(3-Hydroxyphenyl)propanoic acid <=> 3-(2,3-Dihydroxyphenyl)propanoate. Reaction R06786: 3-(3-Hydroxyphenyl)propanoic acid + Oxygen + NADH + H+ <=> 3-(2,3-Dihydroxyphenyl)propanoate + H2O + NAD+ [EC 1.14.13.127]. Catalysed by 3-(3-hydroxy-phenyl)propionate hydroxylase (mhpA, K05712).
- Phenylpropanoate <=> cis-3-(Carboxy-ethyl)-3,5-cyclo-hexadiene-1,2-diol. Reaction R06782: Phenylpropanoate + Oxygen + NADH + H+ <=> cis-3-(Carboxy-ethyl)-3,5-cyclo-hexadiene-1,2-diol + NAD+ [EC 1.14.12.19]. Catalysed by 3-phenylpropionate/trans-cinnamate dioxygenase ferredoxin reductase component (hcaD, K00529); 3-phenylpropionate/trans-cinnamate dioxygenase subunit alpha (hcaE, hcaA1, K05708); 3-phenylpropionate/trans-cinnamate dioxygenase subunit beta (hcaF, hcaA2, K05709); 3-phenylpropionate/trans-cinnamate dioxygenase ferredoxin component (hcaC, K05710).
- cis-3-(Carboxy-ethyl)-3,5-cyclo-hexadiene-1,2-diol <=> 3-(2,3-Dihydroxyphenyl)propanoate. Reaction R06784: cis-3-(Carboxy-ethyl)-3,5-cyclo-hexadiene-1,2-diol + NAD+ <=> 3-(2,3-Dihydroxyphenyl)propanoate + NADH + H+ [EC 1.3.1.87]. Catalysed by 2,3-dihydroxy-2,3-dihydrophenylpropionate dehydrogenase (hcaB, K05711).
- 5-Hydroxyindoleacetaldehyde <=> 5-Hydroxyindoleacetate. Reaction R04903: 5-Hydroxyindoleacetaldehyde + NAD+ + H2O <=> 5-Hydroxyindoleacetate + H+ + NADH [EC 1.2.1.3]. Catalysed by aldehyde dehydrogenase (NAD+) (ALDH, K00128); aldehyde dehydrogenase family 9 member A1 (ALDH9A1, K00149); aldehyde dehydrogenase family 7 member A1 (ALDH7A1, K14085).
- 5-Hydroxyindoleacetaldehyde <=> 5-Hydroxyindoleacetate. Reaction R04904: 5-Hydroxyindoleacetaldehyde + Oxygen + H2O <=> 5-Hydroxyindoleacetate + Hydrogen peroxide [EC 1.2.3.1]. Catalysed by aldehyde oxidase (AOX, K00157).
- 5-Hydroxykynurenamine <=> 4,6-Dihydroxyquinoline. Reaction R04908: 5-Hydroxykynurenamine + H2O + Oxygen <=> 4,6-Dihydroxyquinoline + Ammonia + Hydrogen peroxide + H2O [EC 1.4.3.4]. Catalysed by monoamine oxidase (MAO, aofH, K00274).
- 5-Hydroxykynurenamine <=> 5-Hydroxykynurenine. Reaction R04909: 5-Hydroxykynurenamine + CO2 <=> 5-Hydroxykynurenine [EC 4.1.1.28]. Catalysed by aromatic-L-amino-acid/L-tryptophan decarboxylase (DDC, TDC, K01593).
- Ceramide 2-aminoethylphosphonate <=> CMP-2-aminoethylphosphonate. Reaction R04921: CMP-2-aminoethylphosphonate + N-Acylsphingosine <=> Ceramide 2-aminoethylphosphonate + CMP [EC 2.7.8.-].
- L-Selenocysteine <=> Se-Methyl-L-selenocysteine. Reaction R04931: L-Selenocysteine + S-Adenosyl-L-methionine <=> Se-Methyl-L-selenocysteine + S-Adenosyl-L-homocysteine [EC 2.1.1.9]. Enzyme: thiol S-methyltransferase.
- Se-Methyl-L-selenocysteine <=> Methaneselenol. Reaction R09366: Se-Methyl-L-selenocysteine + H2O <=> Pyruvate + Ammonia + Methaneselenol [EC 4.4.1.1, 4.4.1.13]. Catalysed by kynurenine---oxoglutarate transaminase / cysteine-S-conjugate beta-lyase / glutamine---phenylpyruvate transaminase (CCBL, K00816); cystathionine gamma-lyase (CTH, K01758).
- L-Selenocysteine <=> L-Selenocystathionine. Reaction R04944: O-Phosphorylhomoserine + L-Selenocysteine <=> L-Selenocystathionine + Orthophosphate [EC 2.5.1.48]. Catalysed by cystathionine gamma-synthase (metB, K01739).
- L-Selenocystathionine <=> Selenohomocysteine. Reaction R04941: L-Selenocystathionine + H2O <=> Selenohomocysteine + Ammonia + Pyruvate [EC 4.4.1.13]. Catalysed by kynurenine---oxoglutarate transaminase / cysteine-S-conjugate beta-lyase / glutamine---phenylpyruvate transaminase (CCBL, K00816); cysteine-S-conjugate beta-lyase (metC, K01760); cysteine-S-conjugate beta-lyase (patB, malY, K14155).
- Selenohomocysteine <=> L-Selenomethionine. Reaction R09365: Selenohomocysteine + 5-Methyltetrahydropteroyltri-L-glutamate <=> L-Selenomethionine + Tetrahydropteroyltri-L-glutamate [EC 2.1.1.13, 2.1.1.14]. Catalysed by 5-methyltetrahydrofolate--homocysteine methyltransferase (metH, MTR, K00548); 5-methyltetrahydropteroyltriglutamate--homocysteine methyltransferase (metE, K00549); methionine synthase / methylenetetrahydrofolate reductase (NADH) (yitJ, K24042).
- L-Selenomethionine <=> Methaneselenol. Reaction R04770: L-Selenomethionine + H2O <=> Methaneselenol + Ammonia + 2-Oxobutanoate [EC 4.4.1.1, 4.4.1.11]. Catalysed by cystathionine gamma-lyase (CTH, K01758); methionine-gamma-lyase (K01761).
- L-Selenomethionine <=> Se-Methylselenomethionine. Reaction R04772: S-Adenosyl-L-methionine + L-Selenomethionine <=> S-Adenosyl-L-homocysteine + Se-Methylselenomethionine [EC 2.1.1.12]. Catalysed by methionine S-methyltransferase (K08247).
- L-Selenomethionine <=> Selenomethionyl-tRNA(Met). Reaction R04773: ATP + L-Selenomethionine + tRNA(Met) <=> AMP + Diphosphate + Selenomethionyl-tRNA(Met) [EC 6.1.1.10]. Catalysed by methionyl-tRNA synthetase (MARS, metG, K01874).
- L-Selenocysteine <=> L-Selenocystathionine. Reaction R04946: O-Succinyl-L-homoserine + L-Selenocysteine <=> L-Selenocystathionine + Succinate [EC 2.5.1.48]. Catalysed by cystathionine gamma-synthase (metB, K01739).
- D-Urobilinogen <=> Bilirubin beta-diglucuronide. Reaction R04979: Bilirubin beta-diglucuronide + 2 H2O + 3 Reduced acceptor <=> D-Urobilinogen + 2 D-Glucuronate + 3 Acceptor [EC 3.2.1.31, 1.-.-.-]. Catalysed by beta-glucuronidase (uidA, GUSB, K01195).
- Leukotriene E4 <=> Leukotriene D4. Reaction R05055: Leukotriene D4 + H2O <=> Leukotriene E4 + Glycine [EC 2.3.2.-].
- Reaction R05056: Prostaglandin A2 <=> Prostaglandin C2.
- Prostaglandin C2 <=> Prostaglandin B2. Reaction R05057: Prostaglandin B2 <=> Prostaglandin C2.
- 11-Dehydro-thromboxane B2 <=> Thromboxane B2. Reaction R05060: Thromboxane B2 + Acceptor <=> 11-Dehydro-thromboxane B2 + Reduced acceptor.
- 4-Hydroxyphenylethanol <=> Salidroside. Reaction R05083: 4-Hydroxyphenylethanol + UDP-glucose <=> Salidroside + UDP [EC 2.4.1.-].
- GA1 <=> GA2. Reaction R05112: GA1 + H2O <=> GA2 + D-Galactose [EC 3.2.1.23]. Catalysed by beta-galactosidase (GLB1, ELNR1, K12309).
- GA2 <=> Lactosylceramide. Reaction R03492: GA2 + H2O <=> Lactosylceramide + N-Acetyl-D-galactosamine [EC 3.2.1.52]. Catalysed by hexosaminidase (HEXA_B, K12373).
- Codeine <=> Codeinone. Reaction R05124: Codeine + NADP+ <=> Codeinone + NADPH + H+ [EC 1.1.1.247]. Catalysed by codeinone reductase (COR1, K13394).
- Reaction R05125: Codeinone <=> Neopinone [EC 5.3.3.24]. Catalysed by neopinone isomerase (NISO, K01828).
- 2',3'-Cyclic GMP <=> Guanosine 3'-phosphate. Reaction R05135: 2',3'-Cyclic GMP + H2O <=> Guanosine 3'-phosphate [EC 3.1.4.16]. Catalysed by 2',3'-cyclic-nucleotide 2'-phosphodiesterase / 3'-nucleotidase (cpdB, K01119); 2',3'-cyclic-nucleotide 2'-phosphodiesterase / 3'-nucleotidase / 5'-nucleotidase (yfkN, K08693); 2',3'-cyclic-nucleotide 2'-phosphodiesterase (ymdB, K09769); 2',3'-cyclic-nucleotide 2'-phosphodiesterase / phosphoenolpyruvate phosphatase (K24670).
- Guanosine 3'-phosphate <=> Guanosine. Reaction R02148: Guanosine 3'-phosphate + H2O <=> Guanosine + Orthophosphate [EC 3.1.3.6]. Catalysed by 2',3'-cyclic-nucleotide 2'-phosphodiesterase / 3'-nucleotidase (cpdB, K01119); 5'/3'-nucleotidase (surE, K03787); 2',3'-cyclic-nucleotide 2'-phosphodiesterase / 3'-nucleotidase / 5'-nucleotidase (yfkN, K08693).
- Ethanol <=> Acetaldehyde. Reaction R05198: Ethanol + 2 Ferricytochrome c <=> 2 Ferrocytochrome c + Acetaldehyde + 2 H+ [EC 1.1.2.8]. Catalysed by alcohol dehydrogenase (cytochrome c) (exaA, K00114).
- Leukotriene E4 <=> Leukotriene F4. Reaction R05207: Leukotriene E4 + L-Glutamate <=> Leukotriene F4 + H2O [EC 2.3.2.-].
- trans-3-Chloroacrylic acid <=> trans-3-Chloroallyl aldehyde. Reaction R05237: trans-3-Chloroallyl aldehyde + H2O <=> trans-3-Chloroacrylic acid + 2 H+ [EC 1.2.1.3]. Catalysed by aldehyde dehydrogenase (NAD+) (ALDH, K00128).
- trans-3-Chloroallyl aldehyde <=> trans-3-Chloro-2-propene-1-ol. Reaction R05233: trans-3-Chloro-2-propene-1-ol + NAD+ <=> trans-3-Chloroallyl aldehyde + NADH + H+ [EC 1.1.1.1]. Catalysed by alcohol dehydrogenase (ADH, K00001); S-(hydroxymethyl)glutathione dehydrogenase / alcohol dehydrogenase (frmA, ADH5, K00121); acetaldehyde dehydrogenase / alcohol dehydrogenase (adhE, K04072); alcohol dehydrogenase, propanol-preferring (adhP, K13953); alcohol dehydrogenase (yiaY, K13954).
- trans-3-Chloro-2-propene-1-ol <=> trans-1,3-Dichloropropene. Reaction R05367: trans-1,3-Dichloropropene + H2O <=> trans-3-Chloro-2-propene-1-ol + Hydrochloric acid [EC 3.8.1.5]. Catalysed by haloalkane dehalogenase (dhaA, K01563).
- cis-3-Chloroacrylic acid <=> cis-3-Chloroallyl aldehyde. Reaction R05238: cis-3-Chloroallyl aldehyde + H2O <=> cis-3-Chloroacrylic acid + 2 H+ [EC 1.2.1.3]. Catalysed by aldehyde dehydrogenase (NAD+) (ALDH, K00128).
- cis-3-Chloroallyl aldehyde <=> cis-3-Chloro-2-propene-1-ol. Reaction R05234: cis-3-Chloro-2-propene-1-ol + NAD+ <=> cis-3-Chloroallyl aldehyde + NADH + H+ [EC 1.1.1.1]. Catalysed by alcohol dehydrogenase (ADH, K00001); S-(hydroxymethyl)glutathione dehydrogenase / alcohol dehydrogenase (frmA, ADH5, K00121); acetaldehyde dehydrogenase / alcohol dehydrogenase (adhE, K04072); alcohol dehydrogenase, propanol-preferring (adhP, K13953); alcohol dehydrogenase (yiaY, K13954).
- cis-3-Chloro-2-propene-1-ol <=> cis-1,3-Dichloropropene. Reaction R05368: cis-1,3-Dichloropropene + H2O <=> cis-3-Chloro-2-propene-1-ol + Hydrochloric acid [EC 3.8.1.5]. Catalysed by haloalkane dehalogenase (dhaA, K01563).
- 2,5-Dichloro-2,5-cyclohexadiene-1,4-diol <=> 2,5-Dichlorohydroquinone. Reaction R05243: 2,5-Dichloro-2,5-cyclohexadiene-1,4-diol + NAD+ <=> 2,5-Dichlorohydroquinone + NADH + H+ [EC 1.3.1.-]. Catalysed by 2,5-dichloro-2,5-cyclohexadiene-1,4-diol dehydrogenase 1 (linC, K15237); 2,5-dichloro-2,5-cyclohexadiene-1,4-diol dehydrogenase 2 (linX, K15238).
- 2,5-Dichlorohydroquinone <=> 5-Chloro-2-hydroxy-p-benzoquinone. Reaction R05446: 2,5-Dichlorohydroquinone + FADH2 + Oxygen <=> 5-Chloro-2-hydroxy-p-benzoquinone + FAD + H2O + Cl- [EC 1.14.14.-]. Catalysed by flavin reductase (tftC, tcpX, K15245); chlorophenol-4-monooxygenase (tftD, K15246).
- 5-Chloro-2-hydroxy-p-benzoquinone <=> 5-Chloro-1,2,4-trihydroxybenzene. Reaction R11093: 5-Chloro-2-hydroxy-p-benzoquinone + NADH + H+ <=> 5-Chloro-1,2,4-trihydroxybenzene + NAD+.
- 5-Chloro-1,2,4-trihydroxybenzene <=> 2-Hydroxy-1,4-benzoquinone. Reaction R05388: 5-Chloro-1,2,4-trihydroxybenzene <=> 2-Hydroxy-1,4-benzoquinone + Hydrochloric acid [EC 4.5.1.-].
- 2-Hydroxy-1,4-benzoquinone <=> Benzene-1,2,4-triol. Reaction R05399: 2-Hydroxy-1,4-benzoquinone + NADH + H+ <=> Benzene-1,2,4-triol + NAD+ [EC 1.6.5.7]. Catalysed by 2-hydroxy-1,4-benzoquinone reductase (K23529).
- Chloroacetic acid <=> Chloroacetaldehyde. Reaction R05286: Chloroacetaldehyde + NAD+ + H2O <=> Chloroacetic acid + NADH + H+ [EC 1.2.1.3]. Catalysed by aldehyde dehydrogenase (NAD+) (ALDH, K00128).
- Chloroacetaldehyde <=> 2-Chloroethanol. Reaction R05285: 2-Chloroethanol + 2 Ferricytochrome c <=> Chloroacetaldehyde + 2 Ferrocytochrome c + 2 H+ [EC 1.1.2.8]. Catalysed by alcohol dehydrogenase (cytochrome c) (exaA, K00114).
- 2-Chloroethanol <=> 1,2-Dichloroethane. Reaction R05284: 1,2-Dichloroethane + H2O <=> 2-Chloroethanol + Hydrochloric acid [EC 3.8.1.5]. Catalysed by haloalkane dehalogenase (dhaA, K01563).
- Chloroacetaldehyde <=> 2-Chloroethanol. Reaction R09128: 2-Chloroethanol + 2 Ferricytochrome cL <=> Chloroacetaldehyde + 2 Ferrocytochrome cL + 2 H+ [EC 1.1.2.7]. Catalysed by methanol dehydrogenase (cytochrome c) subunit 1 (mdh1, mxaF, K14028); methanol dehydrogenase (cytochrome c) subunit 2 (mdh2, mxaI, K14029).
- Chloroacetic acid <=> Glycolate. Reaction R05287: Chloroacetic acid + H2O <=> Glycolate + Hydrochloric acid [EC 3.8.1.2, 3.8.1.3]. Catalysed by 2-haloacid dehalogenase (K01560); haloacetate dehalogenase (dehH, K01561).
- epsilon-Caprolactam <=> 6-Aminohexanoate. Reaction R05356: epsilon-Caprolactam + H2O <=> 6-Aminohexanoate [EC 3.5.2.-].
- 6-Aminohexanoate <=> Adipate semialdehyde. Reaction R05507: 6-Aminohexanoate + 2-Oxoglutarate <=> Adipate semialdehyde + L-Glutamate [EC 2.6.1.116]. Enzyme: 6-aminohexanoate aminotransferase.
- Adipate semialdehyde <=> Adipate. Reaction R05099: Adipate semialdehyde + NADP+ + H2O <=> Adipate + NADPH + H+ [EC 1.2.1.4, 1.2.1.63]. Catalysed by NADP-dependent aldehyde dehydrogenase (aldH, K14519); 6-oxohexanoate dehydrogenase (chnE, K19962).
- Adipate <=> Adipyl-CoA. Reaction R06944: Adipate + CoA + ATP <=> Adipyl-CoA + AMP + Diphosphate [EC 6.2.1.-].
- Adipyl-CoA <=> 5-Carboxy-2-pentenoyl-CoA. Reaction R06943: Adipyl-CoA + FAD <=> 5-Carboxy-2-pentenoyl-CoA + FADH2 [EC 1.3.99.-]. Catalysed by acyl-CoA dehydrogenase (DCAA, K06446).
- trans-3-Chloroacrylic acid <=> 3-Oxopropanoate. Reaction R05371: trans-3-Chloroacrylic acid + H2O <=> Hydrochloric acid + 3-Oxopropanoate [EC 3.8.1.-]. Catalysed by alpha-subunit of trans-3-chloroacrylic acid dehalogenase (caaD1, K14419); beta-subunit of trans-3-chloroacrylic acid dehalogenase (caaD2, K14420).
- cis-3-Chloroacrylic acid <=> 3-Oxopropanoate. Reaction R05372: cis-3-Chloroacrylic acid + H2O <=> Hydrochloric acid + 3-Oxopropanoate [EC 3.8.1.-]. Catalysed by cis-3-chloroacrylic acid dehalogenase (cis-caaD, K14421).
- 2,6-Dichlorohydroquinone <=> 2,3,6-Trichlorohydroquinone. Reaction R05403: 2,3,6-Trichlorohydroquinone + 2 Glutathione <=> 2,6-Dichlorohydroquinone + Glutathione disulfide + Hydrochloric acid [EC 1.21.4.5]. Catalysed by tetrachlorohydroquinone reductive dehalogenase (pcpC, K15241).
- 2,6-Dichlorohydroquinone <=> 2-Chloromaleylacetate. Reaction R05408: 2,6-Dichlorohydroquinone + Oxygen + H2O <=> 2-Chloromaleylacetate + Hydrochloric acid [EC 1.13.11.-]. Catalysed by 2,6-dichloro-p-hydroquinone 1,2-dioxygenase (pcpA, K15242).
- 2-Chloromaleylacetate <=> 2-Maleylacetate. Reaction R05355: 2-Chloromaleylacetate + NADH <=> 2-Maleylacetate + NAD+ + Cl- [EC 1.3.1.32]. Catalysed by maleylacetate reductase (K00217).
- Styrene <=> Styrene-cis-2,3-dihydrodiol. Reaction R05417: Styrene + Oxygen + NADH + H+ <=> Styrene-cis-2,3-dihydrodiol + NAD+ [EC 1.14.12.-].
- 2,4,5-Trichlorophenoxyacetic acid <=> 2,4,5-Trichlorophenol. Reaction R05418: 2,4,5-Trichlorophenoxyacetic acid + Oxygen + NADH + H+ <=> 2,4,5-Trichlorophenol + Glyoxylate + NAD+ + H2O [EC 1.14.13.-]. Catalysed by 2,4,5-trichlorophenoxyacetic acid oxygenase 1 (tftA, K15243); 2,4,5-trichlorophenoxyacetic acid oxygenase 2 (tftB, K15244).
- 2,4,5-Trichlorophenol <=> 2,5-Dichloro-p-benzoquinone. Reaction R05447: 2,4,5-Trichlorophenol + FADH2 + Oxygen <=> 2,5-Dichloro-p-benzoquinone + FAD + H2O + Cl- [EC 1.14.14.-]. Catalysed by flavin reductase (tftC, tcpX, K15245); chlorophenol-4-monooxygenase (tftD, K15246).
- 2,5-Dichloro-p-benzoquinone <=> 2,5-Dichlorohydroquinone. Reaction R11092: 2,5-Dichloro-p-benzoquinone + NADH + H+ <=> 2,5-Dichlorohydroquinone + NAD+.
- Fluorene <=> Fluoren-9-ol. Reaction R05422: Fluorene + Oxygen + NADH + H+ <=> Fluoren-9-ol + NAD+ + H2O [EC 1.14.12.12, 1.14.12.-]. Catalysed by naphthalene 1,2-dioxygenase ferredoxin component (nahAb, nagAb, K14578); naphthalene 1,2-dioxygenase subunit alpha (nahAc, ndoB, K14579); naphthalene 1,2-dioxygenase subunit beta (nahAd, ndoC, K14580); naphthalene 1,2-dioxygenase ferredoxin reductase component (nahAa, nagAa, K14581); dibenzofuran dioxygenase subunit alpha (dbfA1, K14599); dibenzofuran dioxygenase subunit beta (dbfA2, K14600).
- Fluoren-9-ol <=> Fluoren-9-one. Reaction R05349: Fluoren-9-ol + NAD+ <=> Fluoren-9-one + NADH + H+ [EC 1.1.1.256]. Catalysed by 1,1a-dihydroxy-1-hydro-9-fluorenone dehydrogenase (flnB, K14601).
- Fluoren-9-one <=> 1-Hydro-1,1a-dihydroxy-9-fluorenone. Reaction R07799: Fluoren-9-one + Oxygen + H+ + NADH <=> 1-Hydro-1,1a-dihydroxy-9-fluorenone + NAD+ [EC 1.14.12.-]. Catalysed by dibenzofuran dioxygenase subunit alpha (dbfA1, K14599); dibenzofuran dioxygenase subunit beta (dbfA2, K14600).
- 1-Hydro-1,1a-dihydroxy-9-fluorenone <=> 2,3-Dihydroxy-2'-carboxybiphenyl. Reaction R07800: 1-Hydro-1,1a-dihydroxy-9-fluorenone + H2O <=> 2,3-Dihydroxy-2'-carboxybiphenyl + 2 H+ [EC 1.3.-.-]. Catalysed by 1,1a-dihydroxy-1-hydro-9-fluorenone dehydrogenase (flnB, K14601).
- 2,3-Dihydroxy-2'-carboxybiphenyl <=> 2-Hydroxy-6-oxo-6-(2-carboxyphenyl)-hexa-2,4-dienoate. Reaction R07801: 2,3-Dihydroxy-2'-carboxybiphenyl + Oxygen <=> 2-Hydroxy-6-oxo-6-(2-carboxyphenyl)-hexa-2,4-dienoate [EC 1.13.-.-]. Catalysed by 2'-carboxy-2,3-dihydroxybiphenyl 1,2-dioxygenase large subunit (flnD1, K14602); 2'-carboxy-2,3-dihydroxybiphenyl 1,2-dioxygenase small subunit and ferredoxin fusion protein (flnD2, K14603).
- 2-Hydroxy-6-oxo-6-(2-carboxyphenyl)-hexa-2,4-dienoate <=> Phthalate. Reaction R07802: 2-Hydroxy-6-oxo-6-(2-carboxyphenyl)-hexa-2,4-dienoate + H2O <=> Phthalate + 2-Hydroxy-2,4-pentadienoate [EC 3.7.1.-]. Catalysed by 2-hydroxy-6-oxo-6-(2'-carboxyphenyl)-hexa-2,4-dienoate hydrolase (flnE, K14604).
- Fluoren-9-ol <=> Fluoren-9-one. Reaction R05350: Fluoren-9-ol + NADP+ <=> Fluoren-9-one + NADPH + H+ [EC 1.1.1.256]. Enzyme: fluoren-9-ol dehydrogenase.
- 1,4-Dichlorobenzene <=> 3,6-Dichloro-cis-1,2-dihydroxycyclohexa-3,5-diene. Reaction R05429: 1,4-Dichlorobenzene + Oxygen + NADH + H+ <=> 3,6-Dichloro-cis-1,2-dihydroxycyclohexa-3,5-diene + NAD+ [EC 1.14.12.26]. Catalysed by benzene/toluene/chlorobenzene dioxygenase subunit alpha (todC1, bedC1, K03268); benzene/toluene/chlorobenzene dioxygenase subunit beta (todC2, bedC2, K16268); benzene/toluene/chlorobenzene dioxygenase ferredoxin component (todB, tcbAc, K18089); benzene/toluene/chlorobenzene dioxygenase ferredoxin reductase component (todA, tcbAd, K18090).
- 3,6-Dichloro-cis-1,2-dihydroxycyclohexa-3,5-diene <=> 3,6-Dichlorocatechol. Reaction R05397: 3,6-Dichloro-cis-1,2-dihydroxycyclohexa-3,5-diene + NAD+ <=> 3,6-Dichlorocatechol + NADH + H+ [EC 1.3.1.119]. Catalysed by cis-1,2-dihydrobenzene-1,2-diol/chlorobenzene dihydrodiol dehydrogenase (todD, tcbB, K16269).
- 3,6-Dichlorocatechol <=> 2,5-Dichloro-cis,cis-muconate. Reaction R05409: 3,6-Dichlorocatechol + Oxygen <=> 2,5-Dichloro-cis,cis-muconate [EC 1.13.11.-]. Catalysed by chlorocatechol 1,2-dioxygenase (tcbC, tfdC, K15253).
- 2,5-Dichloro-cis,cis-muconate <=> trans-2-Chloro-4-carboxymethylenebut-2-en-1,4-olide. Reaction R05392: trans-2-Chloro-4-carboxymethylenebut-2-en-1,4-olide + Hydrochloric acid <=> 2,5-Dichloro-cis,cis-muconate [EC 5.5.1.7]. Catalysed by chloromuconate cycloisomerase (K01860).
- trans-2-Chloro-4-carboxymethylenebut-2-en-1,4-olide <=> cis-2-Chloro-4-carboxymethylenebut-2-en-1,4-olide. Reaction R04576: cis-2-Chloro-4-carboxymethylenebut-2-en-1,4-olide <=> trans-2-Chloro-4-carboxymethylenebut-2-en-1,4-olide [EC 5.2.1.10]. Enzyme: 2-chloro-4-carboxymethylenebut-2-en-1,4-olide isomerase.
- cis-2-Chloro-4-carboxymethylenebut-2-en-1,4-olide <=> 2-Chloromaleylacetate. Reaction R05511: cis-2-Chloro-4-carboxymethylenebut-2-en-1,4-olide + H2O <=> 2-Chloromaleylacetate [EC 3.1.1.45]. Catalysed by carboxymethylenebutenolidase (clcD, K01061).
